2-arylethylamine (Homo sapiens): relations recorded in HumanCyc
Pathway Commons derived these pairs by rule from the database's reactions. Any PMIDs belong to those reactions, and may not test the pair.

2-arylethylamine is used to produce N-acetyl-2-arylethylamine; coenzyme A(4-).
2-arylethylamine reacts with acetyl-CoA(4-).